Probenecid
Oryctolagus cuniculus, Comparative Toxicogenomics Database, MeSH D011339

Interactions in context:
- Probenecid inhibits the reaction [ABCC1 protein results in increased export of Fluorescein] (PMID 17404811)
- Probenecid inhibits the reaction [ABCC1 protein results in increased export of Leukotriene C4] (PMID 17404811)
- Probenecid inhibits the reaction [ABCC1 protein results in increased export of Vincristine] (PMID 17404811)
